Organism: Homo sapiens
Source: OmniPath curated transcription factor targets

Targets, with the resources that list them (1):
- NR3C1 (nuclear receptor subfamily 3 group C member 1): CollecTRI, HTRI, HTRIdb; PMID 2026589

Transcription factor: ARHGAP35 (Rho GTPase activating protein 35)
